CLMB (chromosome 16 open reading frame 74)
Signalling relations curated in SPIKE. Organism: Homo sapiens.

- Interacts with: PPP3CA (Y2H) [PMID 16189514]; UNC119 (Y2H) [PMID 16189514, 17145710]